Cell type: Peripheral zone, shoot apex
Species: Solanum lycopersicum
Database: GreenCells
Tissue: shoot apex

Published markers (1):
- rpl38 (ribosomal protein L38): rpl38
